Chlorophyll biosynthesis in Chlorobium phaeobacteroides (strain DSM 266 / SMG 266 / 2430)

Class: Porphyrin-containing compound metabolism

Member: Glutamyl-tRNA reductase, gene hemA (Cpha266_1795), UniProt A1BHD5, EC 1.2.1.70
  (S)-4-amino-5-oxopentanoate + tRNA(Glu) + NADP(+) = L-glutamyl-tRNA(Glu) + NADPH + H(+) [RHEA:12344]
  Evidence for the pathway: by sequence model
Member: Porphobilinogen deaminase, gene hemC (Cpha266_1796), UniProt A1BHD6, EC 2.5.1.61
  4 porphobilinogen + H2O = hydroxymethylbilane + 4 NH4(+) [RHEA:13185]
  Cofactors: dipyrromethane
  Function: Tetrapolymerization of the monopyrrole PBG into the hydroxymethylbilane pre-uroporphyrinogen in several discrete steps.
  Evidence for the pathway: by sequence model
Member: Glutamate-1-semialdehyde 2,1-aminomutase, gene hemL (Cpha266_2557), UniProt A1BJG8, EC 5.4.3.8
  (S)-4-amino-5-oxopentanoate = 5-aminolevulinate [RHEA:14265]
  Cofactors: pyridoxal 5'-phosphate
  Location: Cytoplasm
  Evidence for the pathway: by sequence model
